NOMO2 (Homo sapiens): relations recorded in Comparative Toxicogenomics Database
Gene-to-gene relations here were derived automatically, often by joining two papers through a shared chemical. They need not mean that one gene acts on the other.

NOMO2 is affected by 17beta-estradiol [PMID 31614463]; 2,2',4,4'-Tetrabromodiphenyl ether [PMID 31675489]; 2,4,6-tribromophenol [PMID 31675489]; 2,4-dibromophenyl 2,4,6-tribromophenyl ether [PMID 31675489]; 2-methylcholine [PMID 21179406]; Arsenic [PMID 25304211]; CGP 52608 [PMID 28238834]; Vitamin E [PMID 19244175]; bisphenol A [PMID 33376534]; decabromodiphenyl ether [PMID 31675489].
NOMO2 is in a complex with RORA.